Reaction: diphosphate + citramalate lyase, active + AMP = citramalate lyase, inactive + acetate + ATP
Not balanced or not checked.

The same reaction in each source database:
- MetaCyc: citramalate lyase, inactive + acetate + ATP = citramalate lyase, active + diphosphate + AMP
- ModelSEED: ATP + Acetate + Inactive-citramalate-lyases = PPi + AMP + Citramalate-lyases

Names: RXN-1181.c

Source identifiers: MetaCyc RXN-1181, ModelSEED rxn22161
MetaNetX MNXR117172
